Therapeutic agents targeting the B-cell receptor (BCR) signaling pathway in follicular lymphoma
Targeted Treatment of Follicular Lymphoma. Karthik Nath, et al. J Pers Med. 2021 Feb;11(2):152. PMC7926563, F2

Therapeutic agents targeting the B-cell receptor (BCR) signaling pathway in follicular lymphoma. Abbreviations: BCR, B-cell receptor; Lyn, tyrosine-protein kinase Lyn; SYK, spleen tyrosine kinase; BTK, Bruton tyrosine kinase; PI3K, phosphatidylinositol-3-kinase.

Text mining of the figure suggests these Homo sapiens genes: BCR, SYK, LYN
